YBX3
Organism: Homo sapiens
Identifier: P16989
Protein name: Y-box-binding protein 3

Regulation collected from pathway and interaction resources:
E2F1 (Transcription factor E2F1) activates YBX3 [ACSN, SPIKE; PMID 15313206, 18319725]
GSK3B (Glycogen synthase kinase-3 beta) acts on YBX3 [HPRD, NetworKIN, PhosphoPoint, SPIKE; PMID 16198352, 17570479]
MAP3K14 (Mitogen-activated protein kinase kinase kinase 14) acts on YBX3 [PhosphoPoint, SPIKE; PMID 14743216, 17145710]
MAPK1 (Mitogen-activated protein kinase 1) acts on YBX3 [HPRD, PhosphoPoint, SPIKE; PMID 16198352]
MYC (Myc proto-oncogene protein) activates YBX3 [SPIKE; PMID 17093053]
Signalling regulators without a cited paper, each acts on YBX3: CHEK1 [PhosphoSite, iPTMnet]
Signalling regulators without a cited paper, each inhibits YBX3: TJP1 [KEGG, Wang]
AR (Androgen receptor) regulates transcription of YBX3 [HTRIdb; PMID 20610535]
E2F1 (Transcription factor E2F1) induces transcription of YBX3 [FANTOM4, TFactS, DoRothEA confidence A; PMID 15313206]
E2F4 (Transcription factor E2F4) induces transcription of YBX3 [DoRothEA-A, HTRI, HTRIdb, PAZAR, DoRothEA confidence A; PMID 11799066]
FOXP3 (Forkhead box protein P3) regulates transcription of YBX3 [HTRIdb; PMID 20554955]
MYC (Myc proto-oncogene protein) induces transcription of YBX3 [ARACNe-GTEx, DoRothEA-A, HTRI, HTRIdb, RegNetwork, TFactS, TRED, DoRothEA confidence A; PMID 12747840]
hsa-miR-191 targets the mRNA of YBX3 [miRTarBase; PMID 23505378]
RRP1B acts on YBX3 [LncRNADisease; PMID 19710015]
Phosphorylation at Thr112 by CHEK1 [PhosphoSite]
Binding partners, no direction known: CDK4 [Lit-BM-17, Wang; PMID 10100871]; NFYB [HPRD, SPIKE; PMID 9442396, 16189514]

Intercellular roles and location: intracellular, tight junction